Complex: Respiratory chain complex I (subcomplex I beta), mitochondrial
Species: Bos taurus
Database: CORUM
Description: Complex I is the first multiprotein complex of the OXPHOS system and participates in the formation of a proton gradient across the inner mitochondrial membrane coupled to transfer of electrons from NADH to ubiquinone.
Synonyms: NADH:ubiquinone oxidoreductase (EC 1.6.5.3) subcomplex I beta
Functions: hydrogen transport; respiratory electron transport chain; mitochondrial inner membrane; oxidative phosphorylation; aerobic respiration
Cell line: heart muscle
Purification: chromatography technologies; molecular sieving; cosedimentation through density gradients
Reference: PMID 12644575

Subunits (14):
- NDUFB7 (NADH:ubiquinone oxidoreductase subunit B7): NADH dehydrogenase [ubiquinone] 1 beta subcomplex subunit 7
- NDUFB10 (NADH:ubiquinone oxidoreductase subunit B10): NADH dehydrogenase [ubiquinone] 1 beta subcomplex subunit 10
- NDUFB2 (NADH:ubiquinone oxidoreductase subunit B2): NADH dehydrogenase [ubiquinone] 1 beta subcomplex subunit 2, mitochondrial
- NDUFAB1 (NADH:ubiquinone oxidoreductase subunit AB1): Acyl carrier protein, mitochondrial
- MT-ND5: NADH-ubiquinone oxidoreductase chain 5
- NDUFB1 (NADH:ubiquinone oxidoreductase subunit B1): NADH dehydrogenase [ubiquinone] 1 beta subcomplex subunit 1
- NDUFB5 (NADH:ubiquinone oxidoreductase subunit B5): NADH dehydrogenase [ubiquinone] 1 beta subcomplex subunit 5, mitochondrial
- NDUFB4 (NADH:ubiquinone oxidoreductase subunit B4): NADH dehydrogenase [ubiquinone] 1 beta subcomplex subunit 4
- NDUFB9 (NADH:ubiquinone oxidoreductase subunit B9): NADH dehydrogenase [ubiquinone] 1 beta subcomplex subunit 9
- NDUFB11 (NADH:ubiquinone oxidoreductase subunit B11): NADH dehydrogenase [ubiquinone] 1 beta subcomplex subunit 11, mitochondrial
- ND4 (NADH dehydrogenase subunit 4): NADH-ubiquinone oxidoreductase chain 4
- NDUFB6 (NADH:ubiquinone oxidoreductase subunit B6): NADH dehydrogenase [ubiquinone] 1 beta subcomplex subunit 6
- NDUFB8 (NADH:ubiquinone oxidoreductase subunit B8): NADH dehydrogenase [ubiquinone] 1 beta subcomplex subunit 8, mitochondrial
- NDUFB3 (NADH:ubiquinone oxidoreductase subunit B3): NADH dehydrogenase [ubiquinone] 1 beta subcomplex subunit 3
